Relations of Homo sapiens MIR4329 in Comparative Toxicogenomics Database, through Pathway Commons

MIR4329 is affected by decabromodiphenyl ether [PMID 34166751].